Pathway: pyridoxal 5'-phosphate salvage
Organism: Shigella flexneri serotype 5b (strain 8401)

Class: Cofactor metabolism

Sub-pathway: pyridoxal 5'-phosphate from pyridoxamine 5'-phosphate
Step 1 of 1: Pyridoxine/pyridoxamine 5'-phosphate oxidase, gene pdxH (SFV_1655), UniProt Q0T4D9, EC 1.4.3.5
  pyridoxamine 5'-phosphate + O2 + H2O = pyridoxal 5'-phosphate + H2O2 + NH4(+) [RHEA:15817]
  pyridoxine 5'-phosphate + O2 = pyridoxal 5'-phosphate + H2O2 [RHEA:15149]
  Cofactors: FMN
  Function: Catalyzes the oxidation of either pyridoxine 5'-phosphate (PNP) or pyridoxamine 5'-phosphate (PMP) into pyridoxal 5'-phosphate (PLP).
  Evidence for the pathway: by sequence model

Sub-pathway: pyridoxal 5'-phosphate from pyridoxine 5'-phosphate
Step 1 of 1: Pyridoxine/pyridoxamine 5'-phosphate oxidase, gene pdxH (SFV_1655), UniProt Q0T4D9, EC 1.4.3.5
  pyridoxamine 5'-phosphate + O2 + H2O = pyridoxal 5'-phosphate + H2O2 + NH4(+) [RHEA:15817]
  pyridoxine 5'-phosphate + O2 = pyridoxal 5'-phosphate + H2O2 [RHEA:15149]
  Cofactors: FMN
  Function: Catalyzes the oxidation of either pyridoxine 5'-phosphate (PNP) or pyridoxamine 5'-phosphate (PMP) into pyridoxal 5'-phosphate (PLP).
  Evidence for the pathway: by sequence model
